PCGF6-RING1A complex
Homo sapiens, CORUM

Synonyms: PCGF6-RING1 complex
Functions: protein ubiquitination
Purification: coimmunoprecipitation; chromatography technology
Reference: PMID 26151332

Subunits (2):
- PCGF6 (polycomb group ring finger 6): Polycomb group RING finger protein 6
- RING1 (ring finger protein 1): E3 ubiquitin-protein ligase RING1
